Avutometinib potassium (USAN)
KEGG drug D12534

## Properties
Formula: C21H17FN5O5S. K
Exact mass: 509.0571
Mol weight: 509.55

## Efficacy
Antineoplastic, Tyrosine kinase inhibitor

## Targets
MAP2K (MEK)
RAF1

## Pathways of the targets
MAPK signaling pathway (hsa04010)
ErbB signaling pathway (hsa04012)
Ras signaling pathway (hsa04014)
Pathways in cancer (hsa05200)

## Class
Antineoplastic
DG03137  MEK inhibitor

## Classification
Drug groups > Antineoplastic > DG03137  MEK inhibitor > DG03255  Avutometinib
Target-based classification of drugs > Protein kinases > Serine/threonine kinases > STE group > MAP2K (MEK)
Target-based classification of drugs > Protein kinases > Serine/threonine kinases > TKL group > RAF1

## Comment
Chemical structure group: DG03255
Product (mixture): D13120<US>

## Cross-references
CAS: 946128-90-1
PubChem: 497620947
